MNXR103933: RE3500

Reaction: 5(S),6(S)-epoxy-15(R)-HEPE + H(+) + H2O = 15-Epi-lipoxin B5
Mass and charge balanced.
Compounds:
- 5(S),6(S)-epoxy-15(R)-HEPE (MNXM162636; biggM:CE7109), C20H27O4, charge -1, SMILES CCC=CC[C@H](O)C=CC=CC=C/C=C/[C@H]1O[C@H]1CCCC(=O)[O-]
- H(+) (MNXM1; mnx:PROTON), H, charge 1, SMILES [H+]
- H2O (WATER; mnx:WATER), H2O, charge 0, SMILES [H]O[H]
- 15-Epi-lipoxin B5 (MNXM33429; chebi:175479), C20H30O5, charge 0, SMILES CC/C=C\C[C@@H](O)[C@H](O)/C=C/C=C/C=C\C=C\[C@H](O)CCCC(=O)O

The same reaction in each source database:
- BiGG RE3500C (RE3500): 15-epi-lipoxin B5 = H2O H2O + 5(S),6(S)-epoxy-15(R)-HEPE
- BiGG RE3500R (RE3500): 15-epi-lipoxin B5 = H2O H2O + 5(S),6(S)-epoxy-15(R)-HEPE
- BiGG RE3500X (RE3500): 15-epi-lipoxin B5 = H2O H2O + 5(S),6(S)-epoxy-15(R)-HEPE
- VMH RE3500C: Water + 5(S),6(S)-epoxy-15(R)-HEPE => 15-epi-lipoxin B5
- VMH RE3500R: Water + 5(S),6(S)-epoxy-15(R)-HEPE => 15-epi-lipoxin B5
- VMH RE3500X: Water + 5(S),6(S)-epoxy-15(R)-HEPE => 15-epi-lipoxin B5
